Threonine dehydratase biosynthetic (ilvA, PA1326); also called Threonine deaminase

Organism: Pseudomonas aeruginosa PAO1
General function: Involved in catalytic activity
Specific function: Catalyzes the formation of alpha-ketobutyrate from threonine in a two-step reaction. The first step is a dehydration of threonine, followed by rehydration and liberation of ammonia. Deaminates L-threonine, but also L-serine to a lesser extent

Pathways:
Glycine, serine and threonine metabolism (pae00260); Metabolic pathways (pae01100); Propanoate metabolism (pae00640); Valine, leucine and isoleucine biosynthesis (pae00290)

Metabolites:
(2Z)-2-aminobut-2-enoate; 2-Aminobut-2-enoate; 2-Ketobutyric acid; Ammonia; Ammonium; Hydrogen ion; L-Serine; L-Threonine; Pyruvic acid; Water

Gene Ontology:
Function: ammonia-lyase activity; binding; carbon-nitrogen lyase activity; catalytic activity; cofactor binding; L-threonine ammonia-lyase activity; lyase activity; pyridoxal phosphate binding
Process: branched chain family amino acid metabolic process; cellular amino acid and derivative metabolic process; cellular amino acid metabolic process; cellular metabolic process; isoleucine biosynthetic process; isoleucine metabolic process; metabolic process